SLC47A1 (Homo sapiens): relations recorded in Comparative Toxicogenomics Database
Pathway Commons computed the links between genes from records about chemicals. Many just mean that two genes share a chemical or a treatment in the cited papers.

SLC47A1 catalyses a step that precedes the step catalysed by MTF1 [PMID 26529669, 27871888].
SLC47A1 changes the state of A1BG [PMID 23896426, 27871888]; A2M [PMID 23896426, 27871888]; AFM [PMID 23896426, 27871888]; AGT [PMID 23896426, 27871888]; ALB [PMID 17274600, 23896426, 27871888]; AMBP [PMID 23896426, 27871888]; APCS [PMID 23896426, 27871888]; APOA1 [PMID 23896426, 27871888]; APOA2 [PMID 23896426, 27871888]; APOA4 [PMID 23896426, 27871888]; APOB [PMID 23896426, 27871888]; APOE [PMID 23896426, 27871888]; APP [PMID 16266835, 27871888]; AZGP1 [PMID 23896426, 27871888]; B2M [PMID 22995156, 27871888, 33857584]; BCL2L1 [PMID 10970901, 27871888]; BGLAP [PMID 27871888, 31756223]; BID [PMID 10970901, 15531508, 19172157, 22419765, 24001450, 27871888]; C1QB [PMID 23896426, 27871888]; C1QC [PMID 23896426, 27871888]; C1R [PMID 23896426, 27871888]; C1S [PMID 23896426, 27871888]; C3 [PMID 23896426, 27871888]; C4B [PMID 23896426, 27871888]; C4BPA [PMID 23896426, 27871888].
SLC47A1 changes the state of C5 [PMID 23896426, 27871888]; C8G [PMID 23896426, 27871888]; CALML5 [PMID 23896426, 27871888]; CASP1 [PMID 22419765, 32968928]; CASP12 [PMID 19442655, 22419765, 27871888, 37300854]; CASP3 [PMID 16785314, 16809017, 18037221, 19172157, 19442655, 19466539 and 51 more]; CASP7 [PMID 19172157, 21906609, 22419765, 24001450, 27871888, 37300854]; CASP8 [PMID 19172157, 19728331]; CASP9 [PMID 19442655, 27871888, 29115570]; CCND1 [PMID 24015267, 27871888]; CCNE1 [PMID 20839231, 27871888]; CDH1 [PMID 27871888]; CDK1 [PMID 20839231, 27871888]; CDKN1A [PMID 20839231, 27871888]; CFB [PMID 23896426, 27871888]; CFH [PMID 23896426, 27871888]; CFI [PMID 23896426, 27871888]; CLU [PMID 23896426, 27871888]; CP [PMID 23896426, 27871888]; CXCL12 [PMID 24015267, 27871888]; CXCL8 [PMID 16385087, 19172157, 22419765, 24001450, 27871888]; DCD [PMID 23896426, 27871888]; DSG1 [PMID 23896426, 27871888]; DSP [PMID 23896426, 27871888]; DUT [PMID 19015155, 19172157].
SLC47A1 changes the state of EGFR [PMID 27871888, 31468104]; EPAS1 [PMID 27871888, 35504338]; EPO [PMID 10866824, 27871888]; ESR1 [PMID 10770491, 11751618, 19172157, 21829690, 22132214, 22419765 and 4 more]; F11 [PMID 23896426, 27871888]; F12 [PMID 23896426, 27871888]; F2 [PMID 23896426, 27871888]; F5 [PMID 23896426, 27871888]; FCN3 [PMID 23896426, 27871888]; FN1 [PMID 23896426, 27871888]; FOS [PMID 24015267, 27871888]; FTL [PMID 16790936, 27871888]; GADD45A [PMID 22419765, 25469469]; GC [PMID 23896426, 27871888]; GSN [PMID 23896426, 27871888]; HBA1 [PMID 23896426, 27871888]; HBA2 [PMID 23896426, 27871888]; HBB [PMID 23896426, 27871888]; HIF1A [PMID 10866824, 27871888, 35504338]; HMGB1 [PMID 19172157, 22419765, 24001450, 25412314, 27871888]; HMOX1 [PMID 17244614, 27871888]; HP [PMID 23896426, 27871888]; HPR [PMID 23896426, 27871888]; HPX [PMID 23896426, 27871888]; HRG [PMID 23896426, 27871888].
SLC47A1 changes the state of HRNR [PMID 23896426, 27871888]; HSF1 [PMID 16460681, 17244614, 27871888]; HSPA1A [PMID 16460681, 17244614, 27871888]; IGF1 [PMID 9648927, 27871888]; IGF1R [PMID 9648927, 27871888]; IGF2 [PMID 9648927, 27871888]; IGFALS [PMID 23896426, 27871888]; IGH [PMID 23896426, 27871888]; IGHA1 [PMID 23896426, 27871888]; IGHG1 [PMID 23896426, 27871888]; IGHG4 [PMID 23896426, 27871888]; IGHM [PMID 23896426, 27871888]; IGK [PMID 23896426, 27871888]; IGKV3-20 [PMID 23896426, 27871888]; IGKV3D-15 [PMID 23896426, 27871888]; IGL [PMID 23896426, 27871888]; IGLV3-21 [PMID 23896426, 27871888]; IL10 [PMID 27871888, 36094808]; IL18 [PMID 27871888, 34510229]; IL1B [PMID 22419765, 26881113, 27871888, 28484287, 29611404, 32968928 and 6 more]; IL2 [PMID 27871888, 36094808]; IL4 [PMID 27871888, 36094808]; IL6 [PMID 16385087, 19172157, 21172416, 22419765, 24001450, 27871888 and 4 more]; INS [PMID 15531508, 19172157, 22419765, 24001450, 27871888, 31555879]; ITIH1 [PMID 23896426, 27871888].
SLC47A1 changes the state of ITIH2 [PMID 23896426, 27871888]; ITIH4 [PMID 23896426, 27871888]; JCHAIN [PMID 23896426, 27871888]; JUN [PMID 22419765, 24015267, 25469469, 27871888]; JUP [PMID 23896426, 27871888]; KCNA1 [PMID 19172157, 25792741, 27450509, 27989701, 32305507]; KCNMA1 [PMID 19172157, 21413024, 27450509, 27989701, 32305507]; KCNMB1 [PMID 19172157, 21413024, 27450509, 27989701, 32305507]; KLKB1 [PMID 23896426, 27871888]; KNG1 [PMID 23896426, 27871888]; KRT1 [PMID 23896426, 27871888]; KRT10 [PMID 23896426, 27871888]; KRT14 [PMID 23896426, 27871888]; KRT16 [PMID 23896426, 27871888]; KRT17 [PMID 23896426, 27871888]; KRT2 [PMID 23896426, 27871888]; KRT5 [PMID 23896426, 27871888]; KRT6A [PMID 23896426, 27871888]; KRT6B [PMID 23896426, 27871888]; KRT6C [PMID 23896426, 27871888]; KRT78 [PMID 23896426, 27871888]; KRT9 [PMID 23896426, 27871888]; LBP [PMID 23896426, 27871888]; LRG1 [PMID 23896426, 27871888]; MAP3K1 [PMID 10737593, 22419765].
SLC47A1 changes the state of MAPT [PMID 22419765, 25402454]; MMP2 [PMID 19172157, 20590612, 22419765, 24001450, 27871888, 31468104]; MMP9 [PMID 20049202, 22626610, 27871888, 33422613]; MST1 [PMID 23896426, 27871888]; MT-ND1 [PMID 9452319, 22419765]; MT1A [PMID 8924612, 20329713, 22242602, 27871888]; MT2A [PMID 11087412, 15698955, 27871888]; MT3 [PMID 11087412, 11994011, 12220637, 15461142, 15698955, 15755312 and 3 more]; MTF1 [PMID 22057392, 27871888, 28507149]; MYC [PMID 24015267, 27871888]; NR1I2 [PMID 19172157, 22419765, 24001450, 27871888, 33049310]; NR3C1 [PMID 2298732, 27871888]; OGG1 [PMID 15760895, 27871888]; ORM1 [PMID 23896426, 27871888]; ORM2 [PMID 23896426, 27871888]; PARP1 [PMID 16243822, 16785314, 19172157, 19433269, 19728331, 20946892 and 18 more]; PGR [PMID 19172157, 25752796]; PIP [PMID 23896426, 27871888]; PON1 [PMID 23896426, 27871888]; POU5F1 [PMID 19172157, 22132214, 22419765, 24001450, 27871888]; PPBP [PMID 23896426, 27871888]; PRL [PMID 19172157, 21664031, 22419765, 24001450, 27871888]; PTK2 [PMID 11181820, 12111836, 12523938, 15033169, 15254339, 15531508 and 61 more]; PZP [PMID 23896426, 27871888]; RAF1 [PMID 10737593, 22419765].
SLC47A1 changes the state of RIPK1 [PMID 19172157, 22419765, 24001450, 25412314, 27871888]; RIPK3 [PMID 19172157, 22419765, 24001450, 25412314, 27871888]; S100A7 [PMID 23896426, 27871888]; SELENOP [PMID 23896426, 27871888]; SERPINA1 [PMID 23896426, 27871888]; SERPINA3 [PMID 23896426, 27871888]; SERPINA4 [PMID 23896426, 27871888]; SERPINA5 [PMID 23896426, 27871888]; SERPIND1 [PMID 23896426, 27871888]; SERPINE1 [PMID 27871888, 33952801]; SERPING1 [PMID 23896426, 27871888]; SLC5A1 [PMID 20073493, 27871888]; SLC6A3 [PMID 17250655, 22419765]; SLC6A4 [PMID 16272152, 27871888]; SNCA [PMID 19287320, 22419765, 23754278]; SOD1 [PMID 16440303, 27871888]; SP1 [PMID 15760895, 19015155, 19172157, 20073493, 24015267, 27871888]; SQSTM1 [PMID 22419765, 26409479]; SRC [PMID 27871888, 31468104]; SREBF2 [PMID 19172157, 22419765, 24001450, 27871888, 29499335]; TF [PMID 23896426, 27871888]; TNF [PMID 18700057, 20105457, 22419765, 26881113, 27871888, 28484287 and 9 more]; TP53 [PMID 10531375, 19015155, 19172157, 27871888, 35504338]; TTR [PMID 23896426, 27871888]; VEGFA [PMID 21425301, 27871888].
SLC47A1 changes the state of VTN [PMID 23896426, 27871888]; XAF1 [PMID 27871888, 28507149]; XPA [PMID 10783332, 17512921, 27871888].
SLC47A1 has its expression controlled by NOG [PMID 27188386]; TGFB1 [PMID 30165855].
SLC47A1 is affected by 17beta-estradiol [PMID 17404688, 20660070, 25321415, 30165855, 31614463]; 2,3,7,8-tetrachlorodibenzodioxine [PMID 26290441, 27450509]; 2-Ethyl-1,3-hexanediol [PMID 22419765]; 3,3',5,5'-tetrabromobisphenol A [PMID 27989701]; 3-[[oxo(pyridin-4-yl)methyl]hydrazo]-N-(phenylmethyl)propanamide [PMID 22419765]; 4,4'-sulfonyldiphenol [PMID 27989701]; Arsenic [PMID 25304211]; Atropine [PMID 22419765]; Bardoxolone methyl [PMID 27480280]; Clonidine [PMID 22419765]; Guanfacine [PMID 22419765]; N(alpha)-methyl-L-tryptophan [PMID 31054353]; N-methyl-4-phenylpyridinium [PMID 16928787, 22419765]; NMN zwitterion [PMID 22419765]; Nicotine [PMID 22419765]; O-methyleugenol [PMID 32234424]; Ondansetron [PMID 21599003, 24001450]; Ranitidine [PMID 22419765]; Tramadol [PMID 22419765]; Verapamil [PMID 22419765, 27450509, 27989701, 31364238]; Vitamin E [PMID 19244175]; aflatoxin B1 [PMID 20106945, 22100608, 27153756]; agmatine [PMID 22419765]; amantadine [PMID 22419765]; amiloride [PMID 16928787, 22419765].
SLC47A1 is affected by benzo[a]pyrene [PMID 22228805, 26238291, 27901495, 32234424]; bis(2-ethylhexyl) phthalate [PMID 31163220]; bisphenol A [PMID 27989701, 31601247]; bisphenol F [PMID 27989701]; cadmium atom [PMID 27871888]; caffeine [PMID 22419765]; chloramphenicol [PMID 22419765]; cimetidine [PMID 16928787, 21599003, 27871888]; cinchonidine [PMID 22419765]; cinchonine [PMID 22419765]; cisplatin [PMID 27392435]; copper(II) sulfate [PMID 19549813]; creatinine [PMID 22419765]; cyclosporin A [PMID 20106945, 25562108]; cytarabine [PMID 21198554]; dioxygen [PMID 26516004]; dipyridamole [PMID 21599003]; dorsomorphin [PMID 27188386]; entinostat [PMID 26272509, 27188386]; famotidine [PMID 22419765]; fulvestrant [PMID 31601247]; guanidine [PMID 22419765]; histamine [PMID 22419765]; imipramine [PMID 16928787, 21599003]; imiquimod [PMID 22419765].
SLC47A1 is affected by ketoconazole [PMID 22419765]; mebendazole [PMID 28606429]; medroxyprogesterone acetate [PMID 20843944]; metformin [PMID 22419765]; methotrexate [PMID 17400583]; midodrine [PMID 22419765]; naloxone [PMID 22419765]; nickel atom [PMID 24768652]; nickel sulfate [PMID 22714537]; paracetamol [PMID 29067470, 29246445]; paraquat [PMID 22419765, 34097952]; perfluorononanoic acid [PMID 32588087]; phenformin [PMID 22419765]; phentolamine [PMID 22419765]; procainamide [PMID 22419765]; progesterone [PMID 17404688, 20660070]; proguanil [PMID 22419765]; propranolol [PMID 22419765]; pyrimethamine [PMID 22419765, 32305507]; quinidine [PMID 16928787, 22419765]; quinine [PMID 22419765]; rifampicin [PMID 27199754]; scopolamine [PMID 22419765]; serotonin [PMID 22419765]; sodium arsenite [PMID 29301061, 37682722].
SLC47A1 is affected by sulfadimethoxine [PMID 22419765]; sulfamerazine [PMID 22419765]; sulforaphane [PMID 31838189]; sunitinib [PMID 31533062]; tacrine [PMID 21599003, 22419765]; tebufenpyrad [PMID 33512557]; tetrabutylammonium [PMID 17495125, 22419765]; tetraethylammonium [PMID 17495125, 22419765]; tetramethylammonium [PMID 17495125, 22419765]; tetrapentylammonium [PMID 22419765]; tetrapropylammonium [PMID 17495125, 22419765]; ticlopidine [PMID 22419765]; topiramate [PMID 22419765]; trichlormethiazide [PMID 22419765]; triclosan [PMID 30510588]; trimethoprim [PMID 22419765]; tyramine [PMID 22419765]; urethane [PMID 28818685]; valproic acid [PMID 25979313, 27188386, 28001369, 29154799, 29427782]; zafirlukast [PMID 21599003]; zoledronic acid [PMID 24714768].